Organism: Syntrophus aciditrophicus (strain SB)

Member: 6-oxocyclohex-1-ene-1-carbonyl-CoA hydrolase, gene bamA (SYNAS_30260), UniProt Q2LXU2, EC 3.7.1.21
  6-oxocyclohex-1-ene-1-carbonyl-CoA + 2 H2O = 3-hydroxy-6-carboxyhexanoyl-CoA + H(+) [RHEA:39651] PMID:18312395
  Function: Involved in the central benzoyl-CoA catabolism. Catalyzes the addition of one molecule of water to the double bond and the hydrolytic cleavage of C-C bond in the alicyclic ring, 6-oxocyclohex-1-ene-1-carbonyl-CoA (6-OCH-CoA) to yield 3-hydroxypimelyl-CoA.
  Evidence for the pathway: curator inference

Pathway: benzoyl-CoA degradation (aromatic compound metabolism) in Syntrophus aciditrophicus (strain SB).
